Curated chemical-gene interactions, Comparative Toxicogenomics Database
Organism: Rattus norvegicus

The compound results in increased expression of mRNA:
- Asns, Ddit3, Slc6a9, Tmem116, Trib3 (PMID 23321314)
- Fos, Grin1, Grin2a, Grin2b (PMID 24964900)

The compound results in decreased expression of mRNA:
- Ccna2, Ccne2, Depdc1, E2f8, H1f5, Kif11, Txnip (PMID 23321314)

The compound results in increased expression of protein:
- Asns, Ddit3 (PMID 23321314)

The compound results in decreased expression of protein:
- Txnip (PMID 23321314)

Interactions in context:
- [paeonol co-treated with icariin co-treated with the compound co-treated with Ginsenosides co-treated with astragaloside A] results in decreased expression of AKT1 mRNA (PMID 32344236)
- [paeonol co-treated with icariin co-treated with the compound co-treated with Ginsenosides co-treated with astragaloside A] results in decreased expression of and results in decreased phosphorylation of AKT1 protein (PMID 32344236)
- the compound inhibits the reaction [Arsenic results in increased expression of BAX protein] (PMID 36850985)
- the compound inhibits the reaction [nonylphenol results in increased expression of BAX mRNA] (PMID 32815738)
- the compound inhibits the reaction [Arsenic results in decreased expression of BCL2 protein] (PMID 36850985)
- the compound inhibits the reaction [nonylphenol results in decreased expression of BCL2 mRNA] (PMID 32815738)
- the compound inhibits the reaction [Arsenic results in increased expression of CASP3 protein] (PMID 36850985)
- the compound inhibits the reaction [nonylphenol results in increased expression of CASP3 mRNA] (PMID 32815738)
- the compound inhibits the reaction [Arsenic results in increased expression of CASP9 protein] (PMID 36850985)
- the compound inhibits the reaction [Arsenic results in decreased activity of CAT protein] (PMID 36850985)
- the compound inhibits the reaction [nonylphenol results in decreased activity of CAT protein] (PMID 32815738)
- [paeonol co-treated with icariin co-treated with the compound co-treated with Ginsenosides co-treated with astragaloside A] results in decreased expression of and results in decreased phosphorylation of EGFR protein (PMID 32344236)
- [paeonol co-treated with icariin co-treated with the compound co-treated with Ginsenosides co-treated with astragaloside A] results in decreased expression of EGFR mRNA (PMID 32344236)
- the compound inhibits the reaction [nonylphenol results in decreased expression of FSHB protein] (PMID 32815738)
- the compound inhibits the reaction [Acetaminophen results in increased expression of GPT protein] (PMID 31777137)
- the compound inhibits the reaction [Arsenic results in increased expression of GPT protein] (PMID 36850985)
- the compound inhibits the reaction [Arsenic results in decreased activity of GSR protein] (PMID 36850985)
- the compound inhibits the reaction [nonylphenol results in decreased activity of GSR protein] (PMID 32815738)
- the compound inhibits the reaction [Acetaminophen results in decreased expression of HMOX1 protein] (PMID 31777137)
- the compound inhibits the reaction [nonylphenol results in decreased expression of HSD17B3 mRNA] (PMID 32815738)
- the compound inhibits the reaction [nonylphenol results in decreased expression of HSD3B1 mRNA] (PMID 32815738)
- the compound inhibits the reaction [Acetaminophen results in increased expression of IL1B protein] (PMID 31777137)
- the compound inhibits the reaction [Arsenic results in increased expression of IL1B protein] (PMID 36850985)
- [paeonol co-treated with icariin co-treated with the compound co-treated with Ginsenosides co-treated with astragaloside A] results in decreased secretion of IL1B protein (PMID 32344236)
- the compound inhibits the reaction [Acetaminophen results in increased expression of IL6 protein] (PMID 31777137)
- the compound inhibits the reaction [Arsenic results in increased expression of IL6 protein] (PMID 36850985)
- [paeonol co-treated with icariin co-treated with the compound co-treated with Ginsenosides co-treated with astragaloside A] results in decreased secretion of IL6 protein (PMID 32344236)
- the compound inhibits the reaction [nonylphenol results in decreased expression of LHB protein] (PMID 32815738)
- [paeonol co-treated with icariin co-treated with the compound co-treated with Ginsenosides co-treated with astragaloside A] affects the secretion of MMP9 protein (PMID 32344236)
- [paeonol co-treated with icariin co-treated with the compound co-treated with Ginsenosides co-treated with astragaloside A] results in decreased expression of and results in decreased phosphorylation of MTOR protein (PMID 32344236)
- [paeonol co-treated with icariin co-treated with the compound co-treated with Ginsenosides co-treated with astragaloside A] results in decreased expression of MTOR mRNA (PMID 32344236)
- [paeonol co-treated with icariin co-treated with the compound co-treated with Ginsenosides co-treated with astragaloside A] results in decreased expression of MUC5AC mRNA (PMID 32344236)
- [paeonol co-treated with icariin co-treated with the compound co-treated with Ginsenosides co-treated with astragaloside A] results in decreased secretion of MUC5AC protein (PMID 32344236)
- [paeonol co-treated with icariin co-treated with the compound co-treated with Ginsenosides co-treated with astragaloside A] results in decreased expression of MUC5B mRNA (PMID 32344236)
- the compound inhibits the reaction [Acetaminophen results in decreased expression of NFE2L2 protein] (PMID 31777137)
- the compound inhibits the reaction [Arsenic results in increased expression of PTGS2 protein] (PMID 36850985)
- the compound inhibits the reaction [nonylphenol results in decreased expression of STAR mRNA] (PMID 32815738)
- [paeonol co-treated with icariin co-treated with the compound co-treated with Ginsenosides co-treated with astragaloside A] affects the secretion of TIMP1 protein (PMID 32344236)
- the compound inhibits the reaction [Acetaminophen results in increased expression of TNF protein] (PMID 31777137)
- the compound inhibits the reaction [Arsenic results in increased expression of TNF protein] (PMID 36850985)
- [paeonol co-treated with icariin co-treated with the compound co-treated with Ginsenosides co-treated with astragaloside A] results in decreased secretion of TNF protein (PMID 32344236)

Effects on cell and tissue processes:
- the compound results in decreased cell population proliferation, in Fibroblasts, Cell Line (PMID 23321314)
- the compound inhibits the reaction [[Acetaminophen affects creatinine metabolic process] which results in increased abundance of Creatinine], in Serum (PMID 31777137)
- the compound results in increased gastric motility, in Stomach (PMID 31614129)
- the compound inhibits the reaction [[Acetaminophen affects glutathione biosynthetic process] which results in decreased abundance of Glutathione], in Liver (PMID 31777137)
- the compound inhibits the reaction [[Acetaminophen affects glutathione biosynthetic process] which results in decreased abundance of Glutathione], in Kidney (PMID 31777137)
- the compound inhibits the reaction [[Arsenic affects glutathione metabolic process] which results in decreased abundance of Glutathione], in Liver (PMID 36850985)
- the compound inhibits the reaction [Acetaminophen results in decreased glutathione peroxidase activity], in Liver (PMID 31777137)
- the compound inhibits the reaction [Acetaminophen results in decreased glutathione peroxidase activity], in Kidney (PMID 31777137)
- the compound inhibits the reaction [nonylphenol results in decreased glutathione peroxidase activity], in Testis (PMID 32815738)
- the compound inhibits the reaction [[Arsenic affects hydrogen peroxide metabolic process] which results in increased abundance of Hydrogen Peroxide], in Liver (PMID 36850985)
- the compound inhibits the reaction [[Acetaminophen affects lipid catabolic process] which results in increased abundance of Malondialdehyde], in Liver (PMID 31777137)
- the compound inhibits the reaction [[Acetaminophen affects lipid catabolic process] which results in increased abundance of Malondialdehyde], in Kidney (PMID 31777137)
- the compound inhibits the reaction [[Arsenic results in increased lipid oxidation] which results in increased abundance of Thiobarbituric Acid Reactive Substances], in Liver (PMID 36850985)
- the compound inhibits the reaction [[nonylphenol results in increased lipid oxidation] which results in increased abundance of Thiobarbituric Acid Reactive Substances] (PMID 32815738)
- [paeonol co-treated with icariin co-treated with the compound co-treated with Ginsenosides co-treated with astragaloside A] results in decreased mucus secretion, in Bronchi, Goblet Cells (PMID 32344236)
- the compound inhibits the reaction [Arsenic results in decreased peroxidase activity], in Liver (PMID 36850985)
- the compound inhibits the reaction [nonylphenol results in decreased spermatogenesis], in Epididymis (PMID 32815738)
- the compound inhibits the reaction [Arsenic results in decreased superoxide dismutase activity], in Liver (PMID 36850985)
- the compound inhibits the reaction [nonylphenol results in decreased superoxide dismutase activity], in Testis (PMID 32815738)
- the compound inhibits the reaction [[nonylphenol affects testosterone biosynthetic process] which results in decreased abundance of Testosterone], in Plasma (PMID 32815738)
- the compound inhibits the reaction [[Acetaminophen affects urea metabolic process] which results in increased abundance of Urea], in Serum (PMID 31777137)

Compound: nobiletin (MeSH C008661)
